# DUSP16
Organism: Homo sapiens

Complexes listed under this subunit:
DUSP16 x2 [PDB; PDB:2vsw, PDB:3tg3]